BNIP3L: pathway-derived functional interactions
Reactome functional interaction network. Organism: Homo sapiens.

- BNIP3L is acted on by [expression control] JUND.
- BNIP3L is functionally linked, without direction, to [same complex, shared input] STEAP3.